Ingenuity Pathway Analyses: Pathway analyses were from the commercially available Ingenuity Pathway Analysis software
Unpredictable neonatal stress enhances adult anxiety and alters amygdala gene expression related to serotonin and GABA. Emma C Sarro, et al. Neuroscience. ;258:147-161. PMC4050971, F3

Ingenuity Pathway Analyses: Pathway analyses were from the commercially available Ingenuity Pathway Analysis software. Input was the top 100 up- and top 100-downregulated probes ordered by fold change. Three networks were significantly enriched. Up-regulated probes are in red whereas down-regulated probes are in green. The network 2 shown here was defined as “Neurological disease, organ injury, inflammatory disease”. Canonical pathways identified by the pattern of gene expression are shown in the long ovals labeled “CP” in pink. These included a large number of G-protein coupled receptors. Associated disease states are also in long ovals labeled “Fx” in green. A number of disorders related to anxiety, addiction and stress were significantly over-represented (social anxiety; “ptsd”).

Automatic matches of the figure's words to Homo sapiens gene names (unchecked): ZNF230, CP, ATF3, IRF7, TRPC5, NGF, SSTR4, RASGRF2
